Type: synthetic organic

Targets:
1. TEA domain transcription factor 1 [TEAD1] (inhibitor, binding; pIC50 7.3; human; PMID 37277530)
2. TEA domain transcription factor 1 [TEAD1] (inhibitor, binding; pIC50 7.4; human; PMID 37277530)
3. TEA domain transcription factor 2 [TEAD2] (inhibitor, binding; pIC50 8.0; human; PMID 37277530)
4. TEA domain transcription factor 3 [TEAD3] (inhibitor, binding; pIC50 7.0; human; PMID 37277530)
5. TEA domain transcription factor 3 [TEAD3] (inhibitor, binding; pIC50 7.1; human; PMID 37277530)
6. TEA domain transcription factor 4 [TEAD4] (inhibitor, binding; pIC50 7.5; human; PMID 37277530)

Ligand: GNE-7883